Category: NR1
Organism: Homo sapiens
Source: UniProt family, subfamily

Members (19):
- NR1D1, NR1D2, NR1H2, NR1H3, NR1H4, NR1I2, NR1I3, PPARA, PPARD, PPARG, RARA, RARB, RARG, RORA, RORB, RORC, THRA, THRB, VDR